Pathway: IMP biosynthesis via salvage pathway
Organism: Methanococcus vannielii (strain ATCC 35089 / DSM 1224 / JCM 13029 / OCM 148 / SB)

Class: Purine metabolism

Sub-pathway: IMP from hypoxanthine
Step 1 of 1: Hypoxanthine/guanine phosphoribosyltransferase, gene hpt (Mevan_1150), UniProt A6URC7, EC 2.4.2.8
  IMP + diphosphate = hypoxanthine + 5-phospho-alpha-D-ribose 1-diphosphate [RHEA:17973]
  GMP + diphosphate = guanine + 5-phospho-alpha-D-ribose 1-diphosphate [RHEA:25424]
  Location: Cytoplasm
  Function: Catalyzes a salvage reaction resulting in the formation of IMP that is energically less costly than de novo synthesis.
  Evidence for the pathway: by sequence model
